General transcription factor complex TFIIA
Organism: Homo sapiens
Complex Portal accession: CPX-519
Also called: Transcription factor IIA; Transcription initiation factor IIA
Assembly: Heterodimer

Transcription factor complex that regulates transcription initiation from RNA polymerase II promoters. Binding to the transcription factor complex TFIID-TBP enhances assembly of the transcriptional preinitiation complex PIC and its binding to the DNA at the TATA-box by displacing transcription inhibitors, such as DRAP1 (Q14919) or DR1 (Q01658), from TBP (P20226).

Properties: TFIIA subunits 1 and 2 interact with each other forming a beta-barrel and a four-helix structure. Subunit 1 may form separate alpha and beta chains, subunit 2 is gamma chain. The beta-barrel element of subunit 1 contacts the DNA major groove non-specifically within and upstream of the TATA element while the beta-barrel element of subunit 2 interacts with the TATA-box-binding protein TBP.

Gene Ontology: nucleus (GO:0005634); RNA polymerase II core promoter proximal region sequence-specific DNA binding (GO:0000978); positive regulation of transcription initiation from RNA polymerase II promoter (GO:0060261); transcription factor TFIIA complex (GO:0005672); positive regulation of transcription from RNA polymerase II promoter (GO:0045944); RNA polymerase II transcriptional preinitiation complex assembly (GO:0051123)

Components:
1. GTF2A1 (Transcription initiation factor IIA subunit 1, UniProt P52655), 1 copy
2. GTF2A2 (Transcription initiation factor IIA subunit 2, UniProt P52657), 1 copy

Reactome: R-HSA-109629
Evidence: physical interaction evidence used in manual assertion (ECO:0000353); intact:EBI-1570464
References: PMID 8626665, PMID 12972251, PMID 11030333, PMID 10022900, PMID 8692860, PMID 7958899, PMID 8870495, PMID 8946909